Organism: Homo sapiens

Regulation collected from pathway and interaction resources:
- PRKACA (cAMP-dependent protein kinase catalytic subunit alpha) inhibits [this gene product] [PhosphoSite, SIGNOR, iPTMnet; PMID 16513649]
- UBE3A (Ubiquitin-protein ligase E3A) activates [this gene product] [SIGNOR; PMID 26166566]
- Signalling regulators without a cited paper, each inhibits [this gene product]: KCNN3 [Wang]
- ERG (Transcriptional regulator ERG) induces transcription of [this gene product] [TRRUST, DoRothEA confidence D; PMID 23185447]
- 94880 activates [this gene product] [SIGNOR; PMID 18955585]
- Phosphorylation at Ser135 by PRKACA [PhosphoSite]
- Phosphorylation at Ser464 by PRKACA [PhosphoSite, SIGNOR; PMID 16513649]
- Phosphorylation at Ser567 by PRKACA [PhosphoSite, SIGNOR; PMID 16513649]
- Phosphorylation at Ser568 by PRKACA [PhosphoSite, SIGNOR; PMID 16513649]
- Phosphorylation at Ser569 by PRKACA [PhosphoSite, SIGNOR; PMID 16513649]
- Binding partners, no direction known: ACTN2 [DIP, Lit-BM-17; PMID 19815520]; CALM1 [DIP, HINT, HPRD; PMID 19815520, 29214998, 29576321, 11323678]; CALM3 [DIP, HINT; PMID 19815520, 11323678]

Intercellular roles and location: intracellular, ion channel, peripheral, receptor, transmembrane, transporter
NetPath pathways: Brain-derived neurotrophic factor (BDNF)

Target: KCNN2
Identifier: Q9H2S1
Protein name: Small conductance calcium-activated potassium channel protein 2